MNXR102810: Phosphatidylinositol-4-phosphate 4-phosphatase (C16:0,C18:1)

Reaction: 1-Phosphatidyl-1D-myo-inositol 4-phosphate (homo sapiens, C16:0, C18:1) (MNXM146434) + H2O (WATER) = Phosphatidylinositol (homo sapiens, C16:0, C18:1) (MNXM147260) + phosphate (MNXM9)
Not balanced or not checked.
Compounds:
- 1-Phosphatidyl-1D-myo-inositol 4-phosphate (homo sapiens, C16:0, C18:1) (MNXM146434; biggM:pail4p_hs_16_0_18_1)
- H2O (WATER; mnx:WATER), H2O, charge 0, SMILES [H]O[H]
- Phosphatidylinositol (homo sapiens, C16:0, C18:1) (MNXM147260; biggM:pail_hs_16_0_18_1)
- phosphate (MNXM9; chebi:43474), HO4P, charge -2, SMILES [H]OP(=O)([O-])[O-]

The same reaction in each source database:
- BiGG PI4PP_16_0_18_1 (Phosphatidylinositol-4-phosphate 4-phosphatase (C16:0,C18:1)): Phosphate + Phosphatidylinositol (homo sapiens, C16:0, C18:1) = H2O H2O + 1-Phosphatidyl-1D-myo-inositol 4-phosphate (homo sapiens, C16:0, C18:1)
